Organism: Phocaeicola vulgatus (strain ATCC 8482 / DSM 1447 / JCM 5826 / CCUG 4940 / NBRC 14291 / NCTC 11154) (Bacteroides vulgatus)

Sub-pathway: acetyl-CoA from acetate
Step 1 of 2: Acetate kinase, gene ackA (BVU_0524), UniProt A6KXS0, EC 2.7.2.1
  acetate + ATP = acetyl phosphate + ADP [RHEA:11352]
  Cofactors: Mg(2+), Mn(2+)
  Location: Cytoplasm
  Evidence for the pathway: by sequence model

Pathway: acetyl-CoA biosynthesis (metabolic intermediate biosynthesis) in Phocaeicola vulgatus (strain ATCC 8482 / DSM 1447 / JCM 5826 / CCUG 4940 / NBRC 14291 / NCTC 11154) (Bacteroides vulgatus).
